Organism: Bos taurus

Pathways
Cardiolipin Biosynthesis CL(22:5(7Z,10Z,13Z,16Z,19Z)/22:6(4Z,7Z,10Z,13Z,16Z,19Z)/22:6(4Z,7Z,10Z,13Z,16Z,19Z)/22:6(4Z,7Z,10Z,13Z,16Z,19Z)) (SMP0080352); Cardiolipin Biosynthesis CL(22:6(4Z,7Z,10Z,13Z,16Z,19Z)/16:0/22:6(4Z,7Z,10Z,13Z,16Z,19Z)/16:0) (SMP0080353); Cardiolipin Biosynthesis CL(22:6(4Z,7Z,10Z,13Z,16Z,19Z)/16:0/22:6(4Z,7Z,10Z,13Z,16Z,19Z)/16:1(9Z)) (SMP0080354); Cardiolipin Biosynthesis CL(22:6(4Z,7Z,10Z,13Z,16Z,19Z)/16:0/22:6(4Z,7Z,10Z,13Z,16Z,19Z)/18:0) (SMP0080355); Cardiolipin Biosynthesis CL(22:6(4Z,7Z,10Z,13Z,16Z,19Z)/16:0/22:6(4Z,7Z,10Z,13Z,16Z,19Z)/18:1(11Z)) (SMP0080356); Cardiolipin Biosynthesis CL(22:6(4Z,7Z,10Z,13Z,16Z,19Z)/16:0/22:6(4Z,7Z,10Z,13Z,16Z,19Z)/18:1(9Z)) (SMP0080357); Cardiolipin Biosynthesis CL(22:6(4Z,7Z,10Z,13Z,16Z,19Z)/16:0/22:6(4Z,7Z,10Z,13Z,16Z,19Z)/18:2(9Z,12Z)) (SMP0080358); Cardiolipin Biosynthesis CL(22:6(4Z,7Z,10Z,13Z,16Z,19Z)/16:0/22:6(4Z,7Z,10Z,13Z,16Z,19Z)/20:4(5Z,8Z,11Z,14Z)) (SMP0080359); Cardiolipin Biosynthesis CL(22:6(4Z,7Z,10Z,13Z,16Z,19Z)/16:0/22:6(4Z,7Z,10Z,13Z,16Z,19Z)/22:5(4Z,7Z,10Z,13Z,16Z)) (SMP0080360); Cardiolipin Biosynthesis CL(22:6(4Z,7Z,10Z,13Z,16Z,19Z)/16:0/22:6(4Z,7Z,10Z,13Z,16Z,19Z)/22:5(7Z,10Z,13Z,16Z,19Z)) (SMP0080361); Cardiolipin Biosynthesis CL(22:6(4Z,7Z,10Z,13Z,16Z,19Z)/16:0/22:6(4Z,7Z,10Z,13Z,16Z,19Z)/22:6(4Z,7Z,10Z,13Z,16Z,19Z)) (SMP0080362); Cardiolipin Biosynthesis CL(22:6(4Z,7Z,10Z,13Z,16Z,19Z)/16:1(9Z)/22:6(4Z,7Z,10Z,13Z,16Z,19Z)/16:1(9Z)) (SMP0080363); Cardiolipin Biosynthesis CL(22:6(4Z,7Z,10Z,13Z,16Z,19Z)/16:1(9Z)/22:6(4Z,7Z,10Z,13Z,16Z,19Z)/18:1(11Z)) (SMP0080364); Cardiolipin Biosynthesis CL(22:6(4Z,7Z,10Z,13Z,16Z,19Z)/16:1(9Z)/22:6(4Z,7Z,10Z,13Z,16Z,19Z)/18:1(9Z)) (SMP0080365); Cardiolipin Biosynthesis CL(22:6(4Z,7Z,10Z,13Z,16Z,19Z)/16:1(9Z)/22:6(4Z,7Z,10Z,13Z,16Z,19Z)/18:2(9Z,12Z)) (SMP0080366); Cardiolipin Biosynthesis CL(22:6(4Z,7Z,10Z,13Z,16Z,19Z)/16:1(9Z)/22:6(4Z,7Z,10Z,13Z,16Z,19Z)/20:4(5Z,8Z,11Z,14Z)) (SMP0080367); Cardiolipin Biosynthesis CL(22:6(4Z,7Z,10Z,13Z,16Z,19Z)/16:1(9Z)/22:6(4Z,7Z,10Z,13Z,16Z,19Z)/22:5(4Z,7Z,10Z,13Z,16Z)) (SMP0080368); Cardiolipin Biosynthesis CL(22:6(4Z,7Z,10Z,13Z,16Z,19Z)/16:1(9Z)/22:6(4Z,7Z,10Z,13Z,16Z,19Z)/22:5(7Z,10Z,13Z,16Z,19Z)) (SMP0080369); Cardiolipin Biosynthesis CL(22:6(4Z,7Z,10Z,13Z,16Z,19Z)/16:1(9Z)/22:6(4Z,7Z,10Z,13Z,16Z,19Z)/22:6(4Z,7Z,10Z,13Z,16Z,19Z)) (SMP0080370); Cardiolipin Biosynthesis CL(22:6(4Z,7Z,10Z,13Z,16Z,19Z)/18:0/22:6(4Z,7Z,10Z,13Z,16Z,19Z)/16:1(9Z)) (SMP0080371); Cardiolipin Biosynthesis CL(22:6(4Z,7Z,10Z,13Z,16Z,19Z)/18:0/22:6(4Z,7Z,10Z,13Z,16Z,19Z)/18:0) (SMP0080372); Cardiolipin Biosynthesis CL(22:6(4Z,7Z,10Z,13Z,16Z,19Z)/18:0/22:6(4Z,7Z,10Z,13Z,16Z,19Z)/18:1(11Z)) (SMP0080373); Cardiolipin Biosynthesis CL(22:6(4Z,7Z,10Z,13Z,16Z,19Z)/18:0/22:6(4Z,7Z,10Z,13Z,16Z,19Z)/18:1(9Z)) (SMP0080374); Cardiolipin Biosynthesis CL(22:6(4Z,7Z,10Z,13Z,16Z,19Z)/18:0/22:6(4Z,7Z,10Z,13Z,16Z,19Z)/18:2(9Z,12Z)) (SMP0080375); Cardiolipin Biosynthesis CL(22:6(4Z,7Z,10Z,13Z,16Z,19Z)/18:0/22:6(4Z,7Z,10Z,13Z,16Z,19Z)/20:4(5Z,8Z,11Z,14Z)) (SMP0080376); Cardiolipin Biosynthesis CL(22:6(4Z,7Z,10Z,13Z,16Z,19Z)/18:0/22:6(4Z,7Z,10Z,13Z,16Z,19Z)/22:5(4Z,7Z,10Z,13Z,16Z)) (SMP0080377); Cardiolipin Biosynthesis CL(22:6(4Z,7Z,10Z,13Z,16Z,19Z)/18:0/22:6(4Z,7Z,10Z,13Z,16Z,19Z)/22:5(7Z,10Z,13Z,16Z,19Z)) (SMP0080378); Cardiolipin Biosynthesis CL(22:6(4Z,7Z,10Z,13Z,16Z,19Z)/18:0/22:6(4Z,7Z,10Z,13Z,16Z,19Z)/22:6(4Z,7Z,10Z,13Z,16Z,19Z)) (SMP0080379); Cardiolipin Biosynthesis CL(22:6(4Z,7Z,10Z,13Z,16Z,19Z)/18:1(11Z)/22:6(4Z,7Z,10Z,13Z,16Z,19Z)/18:1(11Z)) (SMP0080380); Cardiolipin Biosynthesis CL(22:6(4Z,7Z,10Z,13Z,16Z,19Z)/18:1(11Z)/22:6(4Z,7Z,10Z,13Z,16Z,19Z)/18:1(9Z)) (SMP0080381); Cardiolipin Biosynthesis CL(22:6(4Z,7Z,10Z,13Z,16Z,19Z)/18:1(11Z)/22:6(4Z,7Z,10Z,13Z,16Z,19Z)/18:2(9Z,12Z)) (SMP0080382); Cardiolipin Biosynthesis CL(22:6(4Z,7Z,10Z,13Z,16Z,19Z)/18:1(11Z)/22:6(4Z,7Z,10Z,13Z,16Z,19Z)/20:4(5Z,8Z,11Z,14Z)) (SMP0080383); Cardiolipin Biosynthesis CL(22:6(4Z,7Z,10Z,13Z,16Z,19Z)/18:1(11Z)/22:6(4Z,7Z,10Z,13Z,16Z,19Z)/22:5(4Z,7Z,10Z,13Z,16Z)) (SMP0080384); Cardiolipin Biosynthesis CL(22:6(4Z,7Z,10Z,13Z,16Z,19Z)/18:1(11Z)/22:6(4Z,7Z,10Z,13Z,16Z,19Z)/22:5(7Z,10Z,13Z,16Z,19Z)) (SMP0080385); Cardiolipin Biosynthesis CL(22:6(4Z,7Z,10Z,13Z,16Z,19Z)/18:1(11Z)/22:6(4Z,7Z,10Z,13Z,16Z,19Z)/22:6(4Z,7Z,10Z,13Z,16Z,19Z)) (SMP0080386); Cardiolipin Biosynthesis CL(22:6(4Z,7Z,10Z,13Z,16Z,19Z)/18:1(9Z)/22:6(4Z,7Z,10Z,13Z,16Z,19Z)/18:1(9Z)) (SMP0080387); Cardiolipin Biosynthesis CL(22:6(4Z,7Z,10Z,13Z,16Z,19Z)/18:1(9Z)/22:6(4Z,7Z,10Z,13Z,16Z,19Z)/18:2(9Z,12Z)) (SMP0080388); Cardiolipin Biosynthesis CL(22:6(4Z,7Z,10Z,13Z,16Z,19Z)/18:1(9Z)/22:6(4Z,7Z,10Z,13Z,16Z,19Z)/20:4(5Z,8Z,11Z,14Z)) (SMP0080389); Cardiolipin Biosynthesis CL(22:6(4Z,7Z,10Z,13Z,16Z,19Z)/18:1(9Z)/22:6(4Z,7Z,10Z,13Z,16Z,19Z)/22:5(4Z,7Z,10Z,13Z,16Z)) (SMP0080390); Cardiolipin Biosynthesis CL(22:6(4Z,7Z,10Z,13Z,16Z,19Z)/18:1(9Z)/22:6(4Z,7Z,10Z,13Z,16Z,19Z)/22:5(7Z,10Z,13Z,16Z,19Z)) (SMP0080391); Cardiolipin Biosynthesis CL(22:6(4Z,7Z,10Z,13Z,16Z,19Z)/18:1(9Z)/22:6(4Z,7Z,10Z,13Z,16Z,19Z)/22:6(4Z,7Z,10Z,13Z,16Z,19Z)) (SMP0080392); Cardiolipin Biosynthesis CL(22:6(4Z,7Z,10Z,13Z,16Z,19Z)/18:2(9Z,12Z)/18:1(11Z)/16:1(9Z)) (SMP0080393); Cardiolipin Biosynthesis CL(22:6(4Z,7Z,10Z,13Z,16Z,19Z)/18:2(9Z,12Z)/18:1(11Z)/18:1(11Z)) (SMP0080394); Cardiolipin Biosynthesis CL(22:6(4Z,7Z,10Z,13Z,16Z,19Z)/18:2(9Z,12Z)/18:1(11Z)/18:1(9Z)) (SMP0080395); Cardiolipin Biosynthesis CL(22:6(4Z,7Z,10Z,13Z,16Z,19Z)/18:2(9Z,12Z)/18:1(9Z)/16:1(9Z)) (SMP0080396); Cardiolipin Biosynthesis CL(22:6(4Z,7Z,10Z,13Z,16Z,19Z)/18:2(9Z,12Z)/18:1(9Z)/18:1(11Z)) (SMP0080397); Cardiolipin Biosynthesis CL(22:6(4Z,7Z,10Z,13Z,16Z,19Z)/18:2(9Z,12Z)/18:1(9Z)/18:1(9Z)) (SMP0080398); Cardiolipin Biosynthesis CL(22:6(4Z,7Z,10Z,13Z,16Z,19Z)/18:2(9Z,12Z)/18:2(9Z,12Z)/16:1(9Z)) (SMP0080399); Cardiolipin Biosynthesis CL(22:6(4Z,7Z,10Z,13Z,16Z,19Z)/18:2(9Z,12Z)/18:2(9Z,12Z)/18:1(11Z)) (SMP0080400); Cardiolipin Biosynthesis CL(22:6(4Z,7Z,10Z,13Z,16Z,19Z)/18:2(9Z,12Z)/18:2(9Z,12Z)/18:1(9Z)) (SMP0080401); Cardiolipin Biosynthesis CL(22:6(4Z,7Z,10Z,13Z,16Z,19Z)/18:2(9Z,12Z)/18:2(9Z,12Z)/18:2(9Z,12Z)) (SMP0080402); Cardiolipin Biosynthesis CL(22:6(4Z,7Z,10Z,13Z,16Z,19Z)/18:2(9Z,12Z)/22:6(4Z,7Z,10Z,13Z,16Z,19Z)/18:2(9Z,12Z)) (SMP0080403); Cardiolipin Biosynthesis CL(22:6(4Z,7Z,10Z,13Z,16Z,19Z)/18:2(9Z,12Z)/22:6(4Z,7Z,10Z,13Z,16Z,19Z)/20:4(5Z,8Z,11Z,14Z)) (SMP0080404); Cardiolipin Biosynthesis CL(22:6(4Z,7Z,10Z,13Z,16Z,19Z)/18:2(9Z,12Z)/22:6(4Z,7Z,10Z,13Z,16Z,19Z)/22:5(4Z,7Z,10Z,13Z,16Z)) (SMP0080405); Cardiolipin Biosynthesis CL(22:6(4Z,7Z,10Z,13Z,16Z,19Z)/18:2(9Z,12Z)/22:6(4Z,7Z,10Z,13Z,16Z,19Z)/22:5(7Z,10Z,13Z,16Z,19Z)) (SMP0080406); Cardiolipin Biosynthesis CL(22:6(4Z,7Z,10Z,13Z,16Z,19Z)/18:2(9Z,12Z)/22:6(4Z,7Z,10Z,13Z,16Z,19Z)/22:6(4Z,7Z,10Z,13Z,16Z,19Z)) (SMP0080407); Cardiolipin Biosynthesis CL(22:6(4Z,7Z,10Z,13Z,16Z,19Z)/20:2(11Z,14Z)/18:2(9Z,12Z)/18:2(9Z,12Z)) (SMP0080408); Cardiolipin Biosynthesis CL(22:6(4Z,7Z,10Z,13Z,16Z,19Z)/20:3(5Z,8Z,11Z)/18:2(9Z,12Z)/18:1(11Z)) (SMP0080409); Cardiolipin Biosynthesis CL(22:6(4Z,7Z,10Z,13Z,16Z,19Z)/20:3(5Z,8Z,11Z)/18:2(9Z,12Z)/18:1(9Z)) (SMP0080410); Cardiolipin Biosynthesis CL(22:6(4Z,7Z,10Z,13Z,16Z,19Z)/20:3(5Z,8Z,11Z)/18:2(9Z,12Z)/18:2(9Z,12Z)) (SMP0080411); Cardiolipin Biosynthesis CL(22:6(4Z,7Z,10Z,13Z,16Z,19Z)/20:3(8Z,11Z,14Z)/18:2(9Z,12Z)/18:1(11Z)) (SMP0080412); Cardiolipin Biosynthesis CL(22:6(4Z,7Z,10Z,13Z,16Z,19Z)/20:3(8Z,11Z,14Z)/18:2(9Z,12Z)/18:1(9Z)) (SMP0080413); Cardiolipin Biosynthesis CL(22:6(4Z,7Z,10Z,13Z,16Z,19Z)/20:3(8Z,11Z,14Z)/18:2(9Z,12Z)/18:2(9Z,12Z)) (SMP0080414); Cardiolipin Biosynthesis CL(22:6(4Z,7Z,10Z,13Z,16Z,19Z)/20:4(5Z,8Z,11Z,14Z)/18:3(6Z,9Z,12Z)/18:2(9Z,12Z)) (SMP0080415); Cardiolipin Biosynthesis CL(22:6(4Z,7Z,10Z,13Z,16Z,19Z)/20:4(5Z,8Z,11Z,14Z)/18:3(9Z,12Z,15Z)/18:2(9Z,12Z)) (SMP0080416); Cardiolipin Biosynthesis CL(22:6(4Z,7Z,10Z,13Z,16Z,19Z)/20:4(5Z,8Z,11Z,14Z)/22:6(4Z,7Z,10Z,13Z,16Z,19Z)/20:4(5Z,8Z,11Z,14Z)) (SMP0080417); Cardiolipin Biosynthesis CL(22:6(4Z,7Z,10Z,13Z,16Z,19Z)/20:4(5Z,8Z,11Z,14Z)/22:6(4Z,7Z,10Z,13Z,16Z,19Z)/22:5(4Z,7Z,10Z,13Z,16Z)) (SMP0080418); Cardiolipin Biosynthesis CL(22:6(4Z,7Z,10Z,13Z,16Z,19Z)/20:4(5Z,8Z,11Z,14Z)/22:6(4Z,7Z,10Z,13Z,16Z,19Z)/22:5(7Z,10Z,13Z,16Z,19Z)) (SMP0080419); Cardiolipin Biosynthesis CL(22:6(4Z,7Z,10Z,13Z,16Z,19Z)/20:4(5Z,8Z,11Z,14Z)/22:6(4Z,7Z,10Z,13Z,16Z,19Z)/22:6(4Z,7Z,10Z,13Z,16Z,19Z)) (SMP0080420); Cardiolipin Biosynthesis CL(22:6(4Z,7Z,10Z,13Z,16Z,19Z)/20:4(8Z,11Z,14Z,17Z)/18:3(6Z,9Z,12Z)/18:2(9Z,12Z)) (SMP0080421); Cardiolipin Biosynthesis CL(22:6(4Z,7Z,10Z,13Z,16Z,19Z)/20:4(8Z,11Z,14Z,17Z)/18:3(9Z,12Z,15Z)/18:2(9Z,12Z)) (SMP0080422); Cardiolipin Biosynthesis CL(22:6(4Z,7Z,10Z,13Z,16Z,19Z)/22:5(4Z,7Z,10Z,13Z,16Z)/22:6(4Z,7Z,10Z,13Z,16Z,19Z)/22:5(4Z,7Z,10Z,13Z,16Z)) (SMP0080423); Cardiolipin Biosynthesis CL(22:6(4Z,7Z,10Z,13Z,16Z,19Z)/22:5(4Z,7Z,10Z,13Z,16Z)/22:6(4Z,7Z,10Z,13Z,16Z,19Z)/22:5(7Z,10Z,13Z,16Z,19Z)) (SMP0080424); Cardiolipin Biosynthesis CL(22:6(4Z,7Z,10Z,13Z,16Z,19Z)/22:5(4Z,7Z,10Z,13Z,16Z)/22:6(4Z,7Z,10Z,13Z,16Z,19Z)/22:6(4Z,7Z,10Z,13Z,16Z,19Z)) (SMP0080425); Cardiolipin Biosynthesis CL(22:6(4Z,7Z,10Z,13Z,16Z,19Z)/22:5(7Z,10Z,13Z,16Z,19Z)/22:6(4Z,7Z,10Z,13Z,16Z,19Z)/22:5(7Z,10Z,13Z,16Z,19Z)) (SMP0080426); Cardiolipin Biosynthesis CL(22:6(4Z,7Z,10Z,13Z,16Z,19Z)/22:5(7Z,10Z,13Z,16Z,19Z)/22:6(4Z,7Z,10Z,13Z,16Z,19Z)/22:6(4Z,7Z,10Z,13Z,16Z,19Z)) (SMP0080427); Cardiolipin Biosynthesis CL(22:6(4Z,7Z,10Z,13Z,16Z,19Z)/22:6(4Z,7Z,10Z,13Z,16Z,19Z)/18:2(9Z,12Z)/18:2(9Z,12Z)) (SMP0080428); Cardiolipin Biosynthesis CL(22:6(4Z,7Z,10Z,13Z,16Z,19Z)/22:6(4Z,7Z,10Z,13Z,16Z,19Z)/22:6(4Z,7Z,10Z,13Z,16Z,19Z)/22:6(4Z,7Z,10Z,13Z,16Z,19Z)) (SMP0080429); CDP-diacylglycerol biosynthesis; CDP-diacylglycerol from sn-glycerol 3-phosphate: step 3/3; Phospholipid Biosynthesis (SMP0087228); Phospholipid metabolism

Associated metabolites
Pyrophosphate; CDP; CDP-DG(16:0/16:0); CDP-DG(16:0/18:0); CDP-DG(16:0/18:1(11Z)); CDP-DG(16:0/18:1(9Z)); CDP-DG(16:0/18:2(9Z,12Z)); CDP-DG(16:0/20:4(5Z,8Z,11Z,14Z)); CDP-DG(16:0/20:4(8Z,11Z,14Z,17Z)); CDP-DG(16:0/22:3(10Z,13Z,16Z)); CDP-DG(16:0/22:6(4Z,7Z,10Z,13Z,16Z,19Z)); CDP-DG(18:0/16:0); CDP-DG(18:0/18:0); CDP-DG(18:0/18:1(11Z)); CDP-DG(18:0/18:1(9Z)); CDP-DG(18:0/18:2(9Z,12Z)); CDP-DG(18:0/20:4(5Z,8Z,11Z,14Z)); CDP-DG(18:0/20:4(8Z,11Z,14Z,17Z)); CDP-DG(18:0/22:3(10Z,13Z,16Z)); CDP-DG(18:0/22:6(4Z,7Z,10Z,13Z,16Z,19Z)); CDP-DG(18:1(11Z)/16:0); CDP-DG(18:1(11Z)/18:0); CDP-DG(18:1(11Z)/18:1(11Z)); CDP-DG(18:1(11Z)/18:1(9Z)); CDP-DG(18:1(11Z)/18:2(9Z,12Z)); CDP-DG(18:1(11Z)/20:4(5Z,8Z,11Z,14Z)); CDP-DG(18:1(11Z)/20:4(8Z,11Z,14Z,17Z)); CDP-DG(18:1(11Z)/22:3(10Z,13Z,16Z)); CDP-DG(18:1(11Z)/22:6(4Z,7Z,10Z,13Z,16Z,19Z)); CDP-DG(18:1(9Z)/16:0); CDP-DG(18:1(9Z)/18:0); CDP-DG(18:1(9Z)/18:1(11Z)); CDP-DG(18:1(9Z)/18:2(9Z,12Z)); CDP-DG(18:1(9Z)/20:4(5Z,8Z,11Z,14Z)); CDP-DG(18:1(9Z)/20:4(8Z,11Z,14Z,17Z)); CDP-DG(18:1(9Z)/22:3(10Z,13Z,16Z)); CDP-DG(18:1(9Z)/22:6(4Z,7Z,10Z,13Z,16Z,19Z))

Protein: Phosphatidate cytidylyltransferase 2 (gene CDS2, UniProt A0JNC1, BMDBP00079) (part 16 of 16)